Relations of Homo sapiens CDC42SE1 in Comparative Toxicogenomics Database, through Pathway Commons
Gene-to-gene relations here were derived automatically, often by joining two papers through a shared chemical. They need not mean that one gene acts on the other.

CDC42SE1 has its expression controlled by INS [PMID 28628672].
CDC42SE1 is affected by 17beta-hydroxy-5alpha-androstan-3-one [PMID 29581250]; 3-isobutyl-1-methyl-7H-xanthine [PMID 28628672]; FR900359 [PMID 37730182]; Silver [PMID 26014281]; Vincristine [PMID 23649840]; aflatoxin B1 [PMID 27153756]; amiodarone [PMID 19774075]; benzo[a]pyrene [PMID 27901495]; bisphenol A [PMID 29275510, 30245210, 36737804]; bisphenol F [PMID 28628672]; cobalt dichloride [PMID 19376846]; copper(II) sulfate [PMID 19549813]; cyclosporin A [PMID 25562108]; dexamethasone [PMID 28628672]; glycidyl methacrylate [PMID 36641056]; indometacin [PMID 28628672]; lithium chloride [PMID 23527032]; methotrexate [PMID 24449571]; nickel atom [PMID 24768652]; paracetamol [PMID 21420995]; tert-butyl hydroperoxide [PMID 15336504]; trichostatin A [PMID 24935251]; valproic acid [PMID 17292431, 23179753, 25979313].